MNXR103233: Phosphatidylserine decarboxylase (n-C16:1)

Reaction: CO2 + Phosphatidylethanolamine (dihexadec-9enoyl, n-C16:1) = 2 H(+) + Phosphatidylserine (dihexadec-9-enoyl, n-C16:1)
Mass and charge balanced.
EC numbers: 4.1.1.65 (phosphatidylserine decarboxylase)

The same reaction in each source database:
- BiGG PSD161 (Phosphatidylserine decarboxylase (n-C16:1)): CO2 CO2 + Phosphatidylethanolamine (dihexadec-9enoyl, n-C16:1) = H+ + Phosphatidylserine (dihexadec-9-enoyl, n-C16:1)
